steviol glucoside biosynthesis (rebaudioside A biosynthesis) (MetaCyc pathway)

10 reactions in ModelSEED biochemistry, ordered through shared intermediates.

1. UDP-glucose + (14alpha)-13-hydroxykaur-16-en-18-oic-acid <=> UDP + H+ + 19-O-beta-D-glucopyranosyl steviol
  steviol UDP glucosyltransferase, rxn40654
2. UDP-glucose + 19-O-beta-D-glucopyranosyl steviol <=> UDP + H+ + 13-O-beta-sophorosyl-steviol
  steviolmonoside 2'-O-UDP glucosyltransferase, rxn41229
3. UDP-glucose + 13-O-beta-sophorosyl-steviol <=> UDP + H+ + rebaudioside B
  steviolbioside 3'-O-UDP glucosyltransferase, rxn42126
4. UDP-glucose + rebaudioside B <=> UDP + 19-O-beta-glucopyranosyl-13-O-(beta-glucopyranosyl(1-2)-beta-glucopyranosyl(1-3))-beta-glucopyranosyl-13-hydroxykaur-16-en-19-oic acid
  bebaudioside B 19-O-UDP glucosyltransferase, rxn44767
5. UDP-glucose + (14alpha)-13-hydroxykaur-16-en-18-oic-acid <=> UDP + 19-O-beta-glucopyranosyl-steviol
  steviol 19-O-UDP glucosyltransferase, rxn45629
6. UDP-glucose + 19-O-beta-glucopyranosyl-steviol <=> UDP + H+ + 1-o-[(5
  19-O-beta-glucopyranosyl steviol 13-O-glucosyltransferase, rxn47883
7. UDP-glucose + 1-o-[(5 <=> UDP + H+ + 13-[(2-O-.beta.-D-Glucopyranosyl-.alpha.-D-glucopyranosyl)oxy]kaur-16-en-18-oic acid .beta.-D-glucopyranosyl ester
  rubusoside 2'-O-UDP glucosyltransferase, rxn48409
8. UDP-glucose + 13-[(2-O-.beta.-D-Glucopyranosyl-.alpha.-D-glucopyranosyl)oxy]kaur-16-en-18-oic acid .beta.-D-glucopyranosyl ester <=> UDP + H+ + 19-O-beta-glucopyranosyl-13-O-(beta-glucopyranosyl(1-2)-beta-glucopyranosyl(1-3))-beta-glucopyranosyl-13-hydroxykaur-16-en-19-oic acid
  stevioside 3'-O-UDP glucosyltransferase, rxn42881
9. UDP-glucose + 19-O-beta-D-glucopyranosyl steviol <=> UDP + 1-o-[(5
  steviolmonoside 19-O-UDP glucosyltransferase, rxn43558
10. UDP-glucose + 13-O-beta-sophorosyl-steviol <=> UDP + 13-[(2-O-.beta.-D-Glucopyranosyl-.alpha.-D-glucopyranosyl)oxy]kaur-16-en-18-oic acid .beta.-D-glucopyranosyl ester
  steviolbioside 19-O-UDP glucosyltransferase, rxn45624

Classes: Diterpenoid Biosynthesis; Terpenoid Biosynthesis; Secondary Metabolite Biosynthesis